NDUFAF6 (Homo sapiens): relations recorded in HumanCyc
These relations were computed from reaction records, so a cited paper may support only one of the underlying steps.

NDUFAF6 catalyses a step that follows the step catalysed by GGPS1 [PMID 16698791].
NDUFAF6 controls consumption of (1R,2R,3R)-prephytoene diphosphate(3-); 2-trans,6-trans,10-trans-geranylgeranyl diphosphate(3-).
NDUFAF6 controls production of (1R,2R,3R)-prephytoene diphosphate(3-); 15-cis-phytoene.